Spermidine synthase (speE, UniProt P09158)

Organism: Escherichia coli K-12
EC: 2.5.1.-; 2.5.1.79; 2.5.1.16; 2.5.1.22
Copies in the complex: 2

Function:
Involved in catalytic activity. Catalyzes the production of spermidine from putrescine and decarboxylated S-adenosylmethionine (dcSAM), which serves as an aminopropyl donor.

Reactions catalysed:
Putrescine + S-Adenosylmethioninamine => Spermidine + Hydrogen Ion + 5'-S-methyl-5'-thioadenosine
Cadaverine + Decarboxy-SAM => Aminopropylcadaverine + 5'-Methylthioadenosine + Hydrogen Ion
Decarboxy-SAM + Putrescine => 5'-Methylthioadenosine + Spermidine + Hydrogen Ion